GMP biosynthesis in Prochlorococcus marinus (strain SARG / CCMP1375 / SS120)

Class: Purine metabolism

Sub-pathway: GMP from XMP (L-Gln route)
Step 1 of 1: GMP synthase [glutamine-hydrolyzing], gene guaA (Pro_0038), UniProt Q7VEH5, EC 6.3.5.2
  XMP + L-glutamine + ATP + H2O = GMP + L-glutamate + AMP + diphosphate + 2 H(+) [RHEA:11680]
  Evidence for the pathway: by sequence model
